Rimonabant
Pelophylax lessonae, Comparative Toxicogenomics Database, MeSH D000077285

Interactions in context:
- Rimonabant inhibits the reaction [anandamide results in increased expression of CNR1 mRNA] (PMID 26586207)
- Rimonabant inhibits the reaction [anandamide results in increased expression of CYP19A1 mRNA] (PMID 26586207)
- Rimonabant inhibits the reaction [anandamide results in increased expression of CYP19A1 protein] (PMID 26586207)
- Rimonabant inhibits the reaction [anandamide results in increased expression of FAAH protein] (PMID 26586207)
- Rimonabant inhibits the reaction [anandamide results in increased expression of FSHR mRNA] (PMID 26586207)
- Rimonabant inhibits the reaction [anandamide results in decreased expression of GNRH1 mRNA] (PMID 26586207)
- Rimonabant affects the reaction [anandamide affects the expression of GNRH2 mRNA] (PMID 26586207)
- Rimonabant inhibits the reaction [anandamide results in decreased expression of GNRHR1 mRNA] (PMID 26586207)
- Rimonabant inhibits the reaction [anandamide results in decreased expression of GNRHR2 mRNA] (PMID 26586207)
- Rimonabant affects the reaction [anandamide affects the expression of GNRHR3 mRNA] (PMID 26586207)
- Rimonabant inhibits the reaction [anandamide results in decreased expression of KISS1 protein] (PMID 26586207)
- Rimonabant inhibits the reaction [anandamide results in decreased expression of KISS1R mRNA] (PMID 26586207)
- Rimonabant inhibits the reaction [anandamide results in decreased expression of KISS1R protein] (PMID 26586207)
- Rimonabant inhibits the reaction [anandamide results in increased expression of LHR mRNA] (PMID 26586207)
